Possible Homo sapiens genes, matched automatically to the figure's text: RAC1, CASZ1, RASA1, RAI1, MAP2K4

Caption: Rice immunity and symbiotic signaling pathways triggered by microorganism signatures. In immune signaling, OsCEBiP directly binds to chitin and forms a receptor complex with OsCERK1 to transduce an immune response. OsCERK1-dependent phosphorylation of OsRacGEF1 leads to the activation of the small GTPase OsRac1 at the plasma membrane. OsRac1 activates the transcription factor RAI1 via the MAPK pathway, including OsMPK3/4 and MKK4. In addition, OsRac1 directly binds to the N-terminus of OsRbohB to regulate reactive oxygen species (ROS) production. The kinase domain of OsCERK1 also phosphorylates the cytoplasmic receptor-like kinase OsRLCK185/176 and phosphorylated RLCK185/176 activates the MAPK cascade. In symbiosis signaling, unknown receptors recognize Myc-LCO or CO4/5. OsCERK1 may transduce the extracellular signals to the cytoplasmic region. In the rice genome, CASTOR, POLLUX, CYCLOPS, and CCaMK are highly conserved. All four proteins in rice may contribute to the symbiosis pathway.
Paper: Crosstalk of Signaling Mechanisms Involved in Host Defense and Symbiosis Against Microorganisms in Rice. Akira Akamatsu, et al. Curr Genomics. 2016 Aug;17(4):297-307. PMC4955034, F2
Pathway figure: Rice immunity and symbiotic signaling pathways triggered by microorganism signatures
